Caption: Pharmacomechanical coupling of smooth muscle contraction via the Gq/11–PLC β1 pathway. (1) Agonists–such as carbachol binding to the M3 receptor (on airway and GI smooth muscle), phenylephrine binding to the α1 receptor (on blood vessel smooth muscle) or oxytocin binding to the OT receptor (on uterine smooth muscle) - inducing a conformational change that recruits the Gq or G11 proteins, exchanging GDP for GTP and causing steric hindrance that dissociates the α-GTP subunit from the βγ dimer. (2–3) The α-GTP subunit activates phospholipase C β1 (PLC β1). (4) This enzyme hydrolyzes phosphatidylinositol 4,5-bisphosphate (PIP2) into inositol 1,4,5-trisphosphate (IP3) and diacylglycerol (DAG). (5) Soluble IP3 diffuses through the cytosol and activates the IP3 receptor (IP3R), (6) promoting Ca2+ release from the sarcoplasmic reticulum. (7) Ca2+ also binds to the ryanodine receptor (RyR), (8) leading to further calcium release into the cytosol. (9) Ca2+ activates calcium-dependent protein kinase (PKC), exposing the DAG-binding site. (10) PKC translocates to the membrane, binds DAG, and becomes active. (11) PKC phosphorylates voltage-dependent calcium channels (CaV), (12) facilitating additional Ca2+ influx. (13) Elevated [Ca2+]c promotes formation of the Ca2+–calmodulin (CaM) complex. (14) Which activates myosin light chain kinase (MLCK). This leads to phosphorylation of contractile filaments and smooth muscle contraction
Paper: Pharmacological insights into Arthrospira platensis (Oscillatoriaceae): Ethnopharmacology, mechanisms, and therapeutic potential in smooth muscle disorders. Anderson Fellyp Avelino Diniz, et al. Front Pharmacol. 2025;16(NA). PMC12611896, F4
Pathway figure: Pharmacomechanical coupling of smooth muscle contraction via the Gq/11–PLC B1 pathway
